A KEGG ortholog group

[Pathways]
Ribosome (map03010)
Measles (map05162)

[Functional classification]
KEGG Orthology (KO) > Brite Hierarchies > Protein families: genetic information processing > Messenger RNA biogenesis
KEGG Orthology (KO) > Brite Hierarchies > Protein families: signaling and cellular processes > Exosome
Messenger RNA biogenesis > Eukaryotic type > mRNA surveillance and transport factors > mRNA cycle factors > Stress granule specific factors
Exosome > Exosomal proteins > Exosomal proteins of other body fluids (saliva and urine)
Exosome > Exosomal proteins > Exosomal proteins of colorectal cancer cells
Exosome > Exosomal proteins > Exosomal proteins of bladder cancer cells

Name of this ortholog: guanine nucleotide-binding protein subunit beta-2-like 1 protein
KEGG ortholog K14753
Symbol: RACK1

[Genes in model organisms]
Homo sapiens (human): RACK1
Mus musculus (house mouse): Rack1
Drosophila melanogaster (fruit fly): Rack1
Caenorhabditis elegans (nematode): rack-1
Saccharomyces cerevisiae (budding yeast): ASC1
Arabidopsis thaliana (thale cress): ATARCA, RACK1B_AT, RACK1C_AT
Rattus norvegicus (rat): Rack1
Danio rerio (zebrafish): rack1
Schizosaccharomyces pombe (fission yeast): cpc2
Oryza sativa japonica (Japanese rice): GPB-LR

[References]
Guillemot F et al. Physical linkage of a guanine nucleotide-binding protein-related gene to the chicken major histocompatibility complex. Proc Natl Acad Sci U S A 86:4594-8 (1989) PMID:2499885
Gallina A et al. Rack1 binds HIV-1 Nef and can act as a Nef-protein kinase C adaptor. Virology 283:7-18 (2001) doi:10.1006/viro.2001.0855
